# PBRM1
Type: protein
Organism: Homo sapiens
Identifier: Q86U86
Protein name: Protein polybromo-1

Curated causal relations that act on it:
- TRIM32 (E3 ubiquitin-protein ligase TRIM32) destabilizes PBRM1 by ubiquitination.
  Evidence (PMID 26057645; Homo sapiens): TRIM32 ubiquitination of PB1 leads to its protein degradation.